Biotin Biosynthesis (PW002380)

Organism: Saccharomyces cerevisiae S288C
Source: YMDB

Proteins:
Biotin synthase, mitochondrial (BIO2, YGR286C, P32451); Dethiobiotin synthetase (BIO4, YNR057C, P53630); Adenosylmethionine-8-amino-7-oxononanoate aminotransferase (BIO3, YNR058W, P50277); 7-keto 8-aminopelargonic acid transporter (BIO5, YNR056C, P53744)

Metabolites:
Dethiobiotin; Adenosine triphosphate; 5'-Deoxyadenosine; S-adenosyl-4-methylthio-2-oxobutanoic acid; Biotin; S-Adenosylmethionine; L-Methionine; S-Adenosyl-L-methionine; hydron; 8-Amino-7-oxononanoic acid; phosphate; Carbon dioxide; ADP; Diaminopimelic acid

Reactions of these enzymes among the pathway's metabolites:
1. Diaminopimelic acid + Adenosine triphosphate + Carbon dioxide => ADP + phosphate + hydron + Dethiobiotin; enzyme: Dethiobiotin synthetase (BIO4)
2. Diaminopimelic acid + Adenosine triphosphate + Carbon dioxide => Adenosine diphosphate + Phosphate + 3 Hydrogen Ion + Dethiobiotin; enzyme: Dethiobiotin synthetase (BIO4)